Drug group: Sodium phosphate
KEGG drug group DG00077

[Members]
  D06389  Dibasic sodium phosphate hydrate (JP18)
  D05869  Sodium phosphate, dibasic (USP)
  D09000  Sodium phosphate, tribasic (NF)

[Comment]
  ATC code: A06AD17 A06AG01 B05XA09 V03AG05
